RHEA:57284: a guanosine in RNA + methylglyoxal = an N(2)-(1-hydroxy-2-oxopropyl)-guanosine in RNA

Left side:
- a guanosine in RNA: GENERIC:14855; reactive part GMP residue (CHEBI:74269)
- methylglyoxal: CHEBI:17158; formula C3H4O2, charge 0; SMILES CC(=O)C=O
Right side:
- an N(2)-(1-hydroxy-2-oxopropyl)-guanosine in RNA: GENERIC:14858; reactive part N(2)-(1-hydroxy-2-oxopropyl)-GMP residue (CHEBI:141580)
Reaction SMILES (left to right): *O[C@H]1[C@@H](O)[C@H](N2C=NC3=C2N=C(N)NC3=O)O[C@@H]1COP(*)(=O)[O-].[H]C(=O)C(C)=O>>*O[C@H]1[C@@H](O)[C@H](N2C=NC3=C2N=C(NC(O)C(C)=O)NC3=O)O[C@@H]1COP(*)(=O)[O-]
Status: approved, chemically balanced.
Comment: The reaction can occur spontaneously.

Literature: PMID:23334546, PMID:28596309, PMID:18533367
